Pathway figure: LINC00675 activates androgen receptor axis signaling pathway to promote castration-resistant prostate cancer progression
Paper: LINC00675 activates androgen receptor axis signaling pathway to promote castration-resistant prostate cancer progression. Mengfei Yao, et al. Cell Death Dis. 2020 Aug;11(8):638. PMC7429955, F7
Candidate Homo sapiens genes, from OCR of the figure and alias matching: AR, MDM2, GATA2

Caption: Schematic diagrams demonstrating the mechanism of the LINC0067/MDM2/AR/GATA2 axis signaling pathway.
